Pyrimidine 5'-nucleotide (cpd02225) in ModelSEED biochemistry

formula C9H12N2O7P, charge -1, mass 294.0; SMILES O=P([O-])([O-])OC[C@H]1O[C@@H]([n+]2cccnc2)[C@H](O)[C@@H]1O; InChIKey HOIOQWNHWWQJPL-FNCVBFRFSA-M

Synonyms: pyrimidine-5-nucleotide

KEGG C03536; MetaCyc PYRIMIDINE-5-NUCLEOTIDE

Consumed in:
- H2O + Pyrimidine 5'-nucleotide => H+ + ribose-5-phosphate + Pyrimidine (rxn01562, EC 3.2.2.10)
- H2O + Pyrimidine 5'-nucleotide => H+ + Pyrimidine + alpha-D-Ribose 5-phosphate (rxn15312, EC 3.2.2.10)